Pathway figure: Thrombin Induces COX-2 and PGE2 Expression via PAR1/PKCalpha/MAPK-Dependent NF-kappaB Activation in Human Tracheal Smooth Muscle Cells
Paper: Thrombin Induces COX-2 and PGE2 Expression via PAR1/PKCalpha/MAPK-Dependent NF-kappaB Activation in Human Tracheal Smooth Muscle Cells. Chien-Chung Yang, et al. Mediators Inflamm. 2022;2022:4600029. PMC9042634, F7
Candidate Homo sapiens genes, from OCR of the figure and alias matching: AIMP2, MAPK1, MAPK3, MAPK11, MAPK12, MAPK13, MAPK14, MAPK8, MAPK9, MAPK10, CRK, GRAP2, AHSA1, POLDIP2, GNAQ, GNA11, GNA14, GNA15, PRKCA, RELA, SYT1, GORASP1, WNK1, PARPBP, GTF2H2, IFI44, WDR77, H3P33, PSMC6, CDKL1, CDK20, NUP43, H3P30, PTGS2

Caption: Schematic diagram illustrating the proposed signaling pathway involved in thrombin-induced COX-2 expression and PGE2 secretion in HTSMCs. Thrombin-induced COX-2 expression associated with PGE2 generation was mediated through PAR1/Gq or Gi/o/PKCα/MAPK-dependent NF-κB activation in HTSMCs.
